Organism: Pseudomonas aeruginosa PAO1
Location: Cytoplasmic
General function: protein secretion by the type VI secretion system, cellular protein metabolic process
Specific function: catalytic activity

Reactions
Protein-Phosphoserines + Water => Protein-L-serines + phosphate

Gene Ontology
Function: catalytic activity
Process: protein secretion by the type VI secretion system; cellular protein metabolic process

Protein: Stp1 (stp1, PA1670)